DNAJB9: innate immunity interactions
Curated in InnateDB. Organism: Homo sapiens.

DNAJB9 interacts with ELAVL1 (physical association; DNAJB9 rna). anti bait coimmunoprecipitation, epithelial cell, cervical cancer cell line, PMID 19322201